Pathway: UDP-N-acetyl-alpha-D-glucosamine biosynthesis
Organism: Thermodesulfovibrio yellowstonii (strain ATCC 51303 / DSM 11347 / YP87)

Class: Nucleotide-sugar biosynthesis

Sub-pathway: N-acetyl-alpha-D-glucosamine 1-phosphate from alpha-D-glucosamine 6-phosphate (route II)
Step 2 of 2: Bifunctional protein GlmU, gene glmU (THEYE_A1870), UniProt B5YHS4, EC 2.7.7.23, 2.3.1.157
  alpha-D-glucosamine 1-phosphate + acetyl-CoA = N-acetyl-alpha-D-glucosamine 1-phosphate + CoA + H(+) [RHEA:13725]
  N-acetyl-alpha-D-glucosamine 1-phosphate + UTP + H(+) = UDP-N-acetyl-alpha-D-glucosamine + diphosphate [RHEA:13509]
  Cofactors: Mg(2+)
  Location: Cytoplasm
  Evidence for the pathway: by sequence model

Sub-pathway: UDP-N-acetyl-alpha-D-glucosamine from N-acetyl-alpha-D-glucosamine 1-phosphate
Step 1 of 1: Bifunctional protein GlmU, gene glmU (THEYE_A1870), UniProt B5YHS4, EC 2.7.7.23, 2.3.1.157
  alpha-D-glucosamine 1-phosphate + acetyl-CoA = N-acetyl-alpha-D-glucosamine 1-phosphate + CoA + H(+) [RHEA:13725]
  N-acetyl-alpha-D-glucosamine 1-phosphate + UTP + H(+) = UDP-N-acetyl-alpha-D-glucosamine + diphosphate [RHEA:13509]
  Cofactors: Mg(2+)
  Location: Cytoplasm
  Function: Catalyzes the last two sequential reactions in the de novo biosynthetic pathway for UDP-N-acetylglucosamine (UDP-GlcNAc). The C-terminal domain catalyzes the transfer of acetyl group from acetyl coenzyme A to glucosamine-1-phosphate (GlcN-1-P) to produce N-acetylglucosamine-1-phosphate (GlcNAc-1-P), which is converted into UDP-GlcNAc by the transfer of uridine 5-monophosphate (from uridine 5-triphosphate), a reaction catalyzed by the N-terminal domain.
  Evidence for the pathway: by sequence model
